CADPS2 (Homo sapiens): relations recorded in Comparative Toxicogenomics Database
Pathway Commons computed the links between genes from records about chemicals. Many just mean that two genes share a chemical or a treatment in the cited papers.

CADPS2 has its expression controlled by NOG [PMID 27188386].
CADPS2 is affected by 17beta-estradiol [PMID 19619570, 21185374]; 17beta-hydroxy-5alpha-androstan-3-one [PMID 29581250]; 2,3,7,8-tetrachlorodibenzodioxine [PMID 19619570, 20106945, 21215274, 21632981]; Copper [PMID 20971185]; N(alpha)-methyl-L-tryptophan [PMID 31054353]; O-methyleugenol [PMID 32234424]; aflatoxin B1 [PMID 19770486, 20106945, 27153756, 32234424]; aristolochic acid A [PMID 33212167]; benzo[a]pyrene [PMID 19770486, 20106945, 21632981, 26238291, 27901495, 32234424]; benzo[a]pyrene diol epoxide I [PMID 26238291]; bisphenol A [PMID 31601247, 32763279]; cadmium atom [PMID 24376830]; calcitriol [PMID 21592394]; cobalt dichloride [PMID 19320972]; cyclosporin A [PMID 20106945, 21632981, 25562108, 27989131]; dicrotophos [PMID 28302478]; dorsomorphin [PMID 27188386]; formaldehyde [PMID 23649840]; methylmercury chloride [PMID 28001369]; progesterone [PMID 21540246]; quercetin [PMID 19207037, 21632981]; rotenone [PMID 29331484]; sodium arsenite [PMID 28589171, 29361514, 34032870, 37682722]; sulforaphane [PMID 31838189]; sunitinib [PMID 31533062].
CADPS2 is affected by testosterone [PMID 21592394]; trichostatin A [PMID 24935251, 26272509, 27188386]; triclosan [PMID 30510588]; valproic acid [PMID 23179753].